Pathway figure: Valproic Acid Regulates HR and Cell Cycle Through MUS81-pRPA2 Pathway in Response to Hydroxyurea
Paper: Valproic Acid Regulates HR and Cell Cycle Through MUS81-pRPA2 Pathway in Response to Hydroxyurea. Benyu Su, et al. Front Oncol. 2021;11:681278. PMC8429838, F9
Text mining of the figure suggests these Homo sapiens genes: RAD51, MUS81, ATR, WEE1

Caption: The hypothetical modulation model of VPA on tumor cells.
